ALC (ankle-link molecular complex (ALC))
Signalling relations curated in SPIKE. Organism: Homo sapiens.
The transmembrane protein usherin, the putative transmembrane protein vezatin, and the PDZ (postsynaptic density-95/Discs large/zona occludens-1) domain-containing submembrane protein whirlin are colocalized with Vlgr1 at the stereocilia base in developing cochlear hair cells and are absent in Vlgr1?/? mice that lack the ankle links. Direct in vitro interactions between these four proteins further support their involvement in a molecular complex associated with the ankle links and scaffolded by whirlin.

Complex with members: WHRN, USH2A, VEZT